The regulation of Keratin 6, 16 and 17 during skin wounding and in psoriasis
Keratin 6, 16 and 17—Critical Barrier Alarmin Molecules in Skin Wounds and Psoriasis. Xiaowei Zhang, et al. Cells. 2019 Aug;8(8):807. PMC6721482, F2

Model for the regulation of Keratin 6, 16 and 17 during skin wounding and in psoriasis. During skin injury, damaged keratinocytes (KCs) release a variety of damage-associated molecular patterns (DAMPs), such as nucleic acids (RNA or DNA) and proteins (such as IL1β). Recognition of these DAMPs by their cognate receptors, such as IL1β by IL1R, EGF by EGFR, dsRNA by TLR3 and/or VEGF by VEGFR, lead to the activation of downstream signaling molecules, including MAPKs (ERK1/2 and p38) and transcription factors CEBPβ, NFκB, NRF2 and AP1, which then translocate to the nucleus and mediate the transcription of K6, 16 and 17. K6 protein can interact with myosin IIA, promoting cell adhesion and resilience that is necessary for KCs to resist mechanical stress during wounding. Furthermore, the K17 protein can promote protein synthesis and cell proliferation by activating the mTOR-AKT pathway. K17 can also translocate to the nucleus, regulating the expression of proinflammatory cytokines through chromatin binding and transcription. In addition, peptides derived from K17 can function as autoantigens to activate conventional DCs (cDC), which then secrete cytokines (TNF, IL12 and IL23) that promote Th1, Th17 and/or Th22 T cell activation. T cell-derived cytokines, including IFNγ, IL17A and IL22, can in turn act on their respective cell receptors that are expressed on keratinocytes, leading to activation of the ERK1/2 and STAT1/3, which further increases the expression of keratin genes, forming an autoimmune positive feedback loop that ultimately drives psoriasis pathogenesis.

Automatic matches of the figure's words to Homo sapiens gene names (unchecked): TLR3, EGFR, STAT1, STAT3, MTOR, IL22, IFNG, TNF
